Polyvinyl Chloride
Mus musculus, Comparative Toxicogenomics Database, MeSH D011143

Interactions in context:
- [lead acetate results in increased abundance of Lead] promotes the reaction [[Microplastics results in increased abundance of [Polyvinyl Chloride co-treated with Polyethylene]] which results in decreased expression of CAT protein] (PMID 38180308)
- [[Microplastics results in increased abundance of [Polyvinyl Chloride co-treated with Polyethylene]] co-treated with [lead acetate results in increased abundance of Lead]] results in decreased expression of CAT protein (PMID 38180308)
- [Microplastics results in increased abundance of [Polyvinyl Chloride co-treated with Polyethylene]] promotes the reaction [[lead acetate results in increased abundance of Lead] which results in decreased expression of CAT protein] (PMID 38180308)
- [Microplastics results in increased abundance of [Polyvinyl Chloride co-treated with Polyethylene]] which results in decreased expression of CAT protein (PMID 38180308)
- [[Microplastics results in increased abundance of [Polyvinyl Chloride co-treated with Polyethylene]] co-treated with [lead acetate results in increased abundance of Lead]] results in increased expression of GPT protein (PMID 38180308)
- [[Microplastics results in increased abundance of [Polyvinyl Chloride co-treated with Polyethylene]] co-treated with [lead acetate results in increased abundance of Lead]] results in decreased expression of HMOX1 mRNA (PMID 38180308)
- [[Microplastics results in increased abundance of [Polyvinyl Chloride co-treated with Polyethylene]] co-treated with [lead acetate results in increased abundance of Lead]] results in decreased expression of HMOX1 protein (PMID 38180308)
- [Microplastics results in increased abundance of [Polyvinyl Chloride co-treated with Polyethylene]] promotes the reaction [[lead acetate results in increased abundance of Lead] which results in decreased expression of HMOX1 mRNA] (PMID 38180308)
- [Microplastics results in increased abundance of [Polyvinyl Chloride co-treated with Polyethylene]] promotes the reaction [[lead acetate results in increased abundance of Lead] which results in decreased expression of HMOX1 protein] (PMID 38180308)
- [[Microplastics results in increased abundance of [Polyvinyl Chloride co-treated with Polyethylene]] co-treated with [lead acetate results in increased abundance of Lead]] results in increased expression of IL6 protein (PMID 38180308)
- [[Microplastics results in increased abundance of [Polyvinyl Chloride co-treated with Polyethylene]] co-treated with [lead acetate results in increased abundance of Lead]] results in increased expression of KEAP1 mRNA (PMID 38180308)
- [[Microplastics results in increased abundance of [Polyvinyl Chloride co-treated with Polyethylene]] co-treated with [lead acetate results in increased abundance of Lead]] results in increased expression of KEAP1 protein (PMID 38180308)
- [Microplastics results in increased abundance of [Polyvinyl Chloride co-treated with Polyethylene]] promotes the reaction [[lead acetate results in increased abundance of Lead] which results in increased expression of KEAP1 mRNA] (PMID 38180308)
- [Microplastics results in increased abundance of [Polyvinyl Chloride co-treated with Polyethylene]] promotes the reaction [[lead acetate results in increased abundance of Lead] which results in increased expression of KEAP1 protein] (PMID 38180308)
- [[Microplastics results in increased abundance of [Polyvinyl Chloride co-treated with Polyethylene]] co-treated with [lead acetate results in increased abundance of Lead]] results in decreased expression of NFE2L2 protein (PMID 38180308)
- [[Microplastics results in increased abundance of [Polyvinyl Chloride co-treated with Polyethylene]] co-treated with [lead acetate results in increased abundance of Lead]] results in increased expression of NFE2L2 mRNA (PMID 38180308)
- [Microplastics results in increased abundance of [Polyvinyl Chloride co-treated with Polyethylene]] promotes the reaction [[lead acetate results in increased abundance of Lead] which results in increased expression of NFE2L2 mRNA] (PMID 38180308)
- [[Microplastics results in increased abundance of [Polyvinyl Chloride co-treated with Polyethylene]] co-treated with [lead acetate results in increased abundance of Lead]] results in increased phosphorylation of RELA protein (PMID 38180308)
- [Microplastics results in increased abundance of [Polyvinyl Chloride co-treated with Polyethylene]] promotes the reaction [[lead acetate results in increased abundance of Lead] which results in increased phosphorylation of RELA protein] (PMID 38180308)
- [[Microplastics results in increased abundance of [Polyvinyl Chloride co-treated with Polyethylene]] co-treated with [lead acetate results in increased abundance of Lead]] results in increased expression of TNF protein (PMID 38180308)

Effects on cell and tissue processes:
- [[Microplastics results in increased abundance of [Polyvinyl Chloride co-treated with Polyethylene]] co-treated with [lead acetate results in increased abundance of Lead]] results in increased apoptotic chromosome condensation, in Hepatocytes (PMID 38180308)
- [[Microplastics results in increased abundance of [Polyvinyl Chloride co-treated with Polyethylene]] co-treated with [lead acetate results in increased abundance of Lead]] results in increased detection of oxidative stress, in Liver (PMID 38180308)
- [[[Microplastics results in increased abundance of [Polyvinyl Chloride co-treated with Polyethylene]] co-treated with [lead acetate results in increased abundance of Lead]] results in increased detection of oxidative stress] which results in increased abundance of Malondialdehyde, in Liver (PMID 38180308)
- [Microplastics results in increased abundance of [Polyvinyl Chloride co-treated with Polyethylene]] promotes the reaction [[[lead acetate results in increased abundance of Lead] which results in increased detection of oxidative stress] which results in increased abundance of Malondialdehyde], in Liver (PMID 38180308)
- [Microplastics results in increased abundance of [Polyethylene co-treated with Polyvinyl Chloride]] which results in increased leukocyte migration involved in inflammatory response, in Liver (PMID 38180308)
- [[Microplastics results in increased abundance of [Polyvinyl Chloride co-treated with Polyethylene]] co-treated with [lead acetate results in increased abundance of Lead]] results in increased leukocyte migration involved in inflammatory response, in Liver (PMID 38180308)
- [[Microplastics results in increased abundance of [Polyvinyl Chloride co-treated with Polyethylene]] co-treated with [lead acetate results in increased abundance of Lead]] affects lipid metabolic process, in Serum (PMID 38180308)
- [[[Microplastics results in increased abundance of [Polyvinyl Chloride co-treated with Polyethylene]] co-treated with [lead acetate results in increased abundance of Lead]] affects lipid metabolic process] which results in increased abundance of Cholesterol, LDL, in Serum (PMID 38180308)
- [Microplastics results in increased abundance of [Polyethylene co-treated with Polyvinyl Chloride]] which results in increased necrotic cell death, in Hepatocytes (PMID 38180308)
- [[Microplastics results in increased abundance of [Polyvinyl Chloride co-treated with Polyethylene]] co-treated with [lead acetate results in increased abundance of Lead]] results in increased vacuole organization, in Liver (PMID 38180308)
- [[Microplastics results in increased abundance of [Polyvinyl Chloride co-treated with Polyethylene]] co-treated with [lead acetate results in increased abundance of Lead]] results in increased vacuole organization, in Pancreas, Epithelial Cells (PMID 38180308)
